MNXR194666: reaction in the MetaNetX namespace

Reaction: tetrahydroxoborate [side 1] + 2 Na(+) [side 1] = tetrahydroxoborate [side 2] + 2 Na(+) [side 2]
Mass and charge balanced. Transport between compartments.
Compounds:
- tetrahydroxoborate (MNXM22024; chebi:41132), H4BO4, charge -1, SMILES [H]O[B-](O[H])(O[H])O[H]
- Na(+) (MNXM27; chebi:29101), Na, charge 1, SMILES [Na+]

The same reaction in each source database:
- Rhea 66816: tetrahydroxoborate(in) + 2 Na(+)(in) = tetrahydroxoborate(out) + 2 Na(+)(out)
